RCC1 (Homo sapiens): relations recorded in Comparative Toxicogenomics Database
Pathway Commons computed the links between genes from records about chemicals. Many just mean that two genes share a chemical or a treatment in the cited papers.

RCC1 has its state changed by OGA.
RCC1 is affected by 2,2',4,4'-Tetrabromodiphenyl ether [PMID 31675489]; 2,4-dibromophenyl 2,4,6-tribromophenyl ether [PMID 31675489]; 2-amino-14,16-dimethyloctadecan-3-ol [PMID 32044396]; 2-methylcholine [PMID 21179406]; 5-fluorouracil [PMID 16709241]; AM-251 [PMID 16500647]; CGP 52608 [PMID 28238834]; FR900359 [PMID 37730182]; N(alpha)-methyl-L-tryptophan [PMID 31054353]; acrolein [PMID 32699268]; all-trans-retinoic acid [PMID 15498508]; alpha-pinene [PMID 32699268]; benzo[a]pyrene diol epoxide I [PMID 20018196]; benzo[e]pyrene [PMID 30157460]; bisphenol A [PMID 31601247, 34186270]; cobalt dichloride [PMID 19320972, 19376846]; copper(II) sulfate [PMID 19549813]; doxorubicin [PMID 29803840]; enzyme inhibitor [PMID 23301498]; formaldehyde [PMID 23649840]; hexadecanoic acid [PMID 28073184]; hydrogen peroxide [PMID 21179406]; ivermectin [PMID 32959892]; lead(0) [PMID 28903495]; methapyrilene [PMID 30157460].
RCC1 is affected by methyl methanesulfonate [PMID 23649840]; nickel atom [PMID 25583101]; ozone [PMID 32699268]; paracetamol [PMID 29067470]; perfluorooctanoic acid [PMID 36326898]; potassium chromate [PMID 22714537]; progesterone [PMID 17404688, 18037150]; ribonucleotide; sodium arsenite [PMID 28595984, 34032870]; tamibarotene [PMID 15498508]; trichostatin A [PMID 28542535]; tunicamycin [PMID 22378314]; valproic acid [PMID 15901671, 17292431, 17963808, 22083351, 23179753, 25979313 and 1 more]; venlafaxine hydrochloride [PMID 16341940]; volatile organic compound [PMID 32699268].
RCC1 is in a complex with RORA.